Target: CXCR4
Organism: Homo sapiens
Identifier: P61073
Protein name: C-X-C chemokine receptor type 4

Regulation collected from pathway and interaction resources:
1. CXCL12 (Stromal cell-derived factor 1) activates CXCR4 [BioGRID, CellCall, CellChatDB, CellPhoneDB, CellTalkDB, Cui2007, DLRP, Fantom5, Guide2Pharma, HINT, HPMR, HPRD, ICELLNET, InnateDB, KEGG, KEGG-MEDICUS, Kirouac2010, Ramilowski2015, SIGNOR, STRING, Sparser, Wang, connectomeDB2020, iTALK, scConnect; PMID 21757744, 25495026, 10233851, 12714578, 18448868, 8752280, 8752281, 9551924, 9712844, 16626895, 18648536, 30476826, 18799424, 19837984, 28325822, 22633458, 16725153, 10699158, 21465240, 24023874, 11859124]
2. GRK6 (G protein-coupled receptor kinase 6) inhibits CXCR4 [HPRD, PhosphoSite, REACH, RLIMS-P, Sparser, Wang, dbPTM, iPTMnet, phosphoELM; PMID 19116316, 20048153, 24309376, 24489825, 25355818, 30936203, 34973340, 28328745, 32764981, 33249087]
3. PIM1 (Serine/threonine-protein kinase pim-1) activates CXCR4 [PhosphoSite, REACH, RLIMS-P, SIGNOR, iPTMnet, phosphoELM; PMID 16357147, 26212080, 28694325, 19687226, 23360755, 23817178, 26075720, 29665227]
4. ACKR3 (Atypical chemokine receptor 3) acts on CXCR4 [Cellinker, HINT, IntAct; PMID 29637711, 19380869, 21730065, 25775528, 27331810, 28862946, 29386406]
5. CCR5 (C-C chemokine receptor type 5) activates CXCR4 [DIP, HINT, HPRD, InnateDB, IntAct, Lit-BM-17, SPIKE, Wang; PMID 18632580, 12429730, 15660419, 18923649, 19758998, 17145710]
6. CD4 (T-cell surface glycoprotein CD4) acts on CXCR4 [BioGRID, Cellinker, Cui2007, HINT, HPRD, InnateDB, Wang; PMID 10816381, 14592831, 29637711, 19066282, 15660419]
7. ADRA1A (Alpha-1A adrenergic receptor) acts on CXCR4 [Cellinker, IntAct; PMID 29637711, 25775528, 27331810, 28862946]
8. ADRA1B (Alpha-1B adrenergic receptor) acts on CXCR4 [Cellinker, IntAct; PMID 29637711, 25775528, 28862946, 29426850]
9. CCR2 (C-C chemokine receptor type 2) acts on CXCR4 [Cellinker, InnateDB; PMID 29637711, 19758998]
10. CD74 (HLA class II histocompatibility antigen gamma chain) activates CXCR4 [Cellinker, SIGNOR, SPIKE; PMID 29637711, 19665027]
11. CXCL14 (C-X-C motif chemokine 14) activates CXCR4 [CellCall, CellPhoneDB, CellTalkDB, ICELLNET, Wang, connectomeDB2020; PMID 32239134, 28360196]
12. GNAI1 (Guanine nucleotide-binding protein G(i) subunit alpha-1) activates CXCR4 [HINT, HPRD, KEGG, Wang; PMID 19380869, 10506573]
13. GRK3 (G protein-coupled receptor kinase 3) activates CXCR4 [HPRD, NetPath, PhosphoPoint, SPIKE, Wang; PMID 11668182, 16189514]
14. HIF1A (Hypoxia-inducible factor 1-alpha) activates CXCR4 [HINT, Wang; PMID 17083723, 20007689]
15. HMGB1 (High mobility group protein B1) acts on CXCR4 [CellTalkDB, Cellinker; PMID 22370717, 23519706]
16. ITCH (E3 ubiquitin-protein ligase Itchy homolog) activates CXCR4 [BioGRID, Lit-BM-17, Wang; PMID 24489825, 19116316]
17. JAK3 (Tyrosine-protein kinase JAK3) acts on CXCR4 [HPRD, InnateDB, PhosphoPoint, SPIKE; PMID 10506573, 16189514]
18. MIF (Macrophage migration inhibitory factor) activates CXCR4 [CellTalkDB, ICELLNET, SIGNOR, connectomeDB2020; PMID 19665027, 17435771]
19. PRKCD (Protein kinase C delta type) inhibits CXCR4 [HPRD, PhosphoSite, REACH, SIGNOR, iPTMnet, phosphoELM; PMID 10521508, 28449947]
20. TFF2 (Trefoil factor 2) activates CXCR4 [Wang, connectomeDB2020; PMID 19064997, 23183167]
21. ADRB2 (Beta-2 adrenergic receptor) acts on CXCR4 [Cellinker; PMID 29637711]
22. ARNT+HIF1A complex acts on CXCR4 [SPIKE; PMID 13679920]
23. CEL (Bile salt-activated lipase) acts on CXCR4 [CellTalkDB, Cellinker, Fantom5, Ramilowski2015, connectomeDB2020, iTALK, talklr; PMID 18037996]
24. GRK2 (G protein-coupled receptor kinase 2) acts on CXCR4 [Sparser, Wang; PMID 33073183]
25. GRK5 (G protein-coupled receptor kinase 5) inhibits (majority of sources) or activates CXCR4 [REACH, RLIMS-P, SIGNOR, Sparser, Wang, iPTMnet; PMID 24632620]
26. JAK1 (Tyrosine-protein kinase JAK1) acts on CXCR4 [HPRD, PhosphoPoint; PMID 12163560]
27. JAK2 (Tyrosine-protein kinase JAK2) acts on CXCR4 [HPRD, InnateDB, PhosphoPoint, Wang; PMID 10506573]
28. KLF2 (Krueppel-like factor 2) inhibits CXCR4 [SPIKE; PMID 19671192]
29. NPM1 (Nucleophosmin) inhibits CXCR4 [InnateDB, Wang; PMID 17715399]
30. PIM3 (Serine/threonine-protein kinase pim-3) activates CXCR4 [REACH, SIGNOR; PMID 26075720]
31. PPIA (Peptidyl-prolyl cis-trans isomerase A) inhibits CXCR4 [InnateDB, Wang; PMID 17991743]
32. PRKD1 (Serine/threonine-protein kinase D1) inhibits CXCR4 [REACH, RLIMS-P, SIGNOR; PMID 27127886]
33. PTK2 (Focal adhesion kinase 1) acts on CXCR4 [HPRD, NetPath, PhosphoPoint, SPIKE, Wang; PMID 11668182]
34. TFF3 (Trefoil factor 3) acts on CXCR4 [connectomeDB2020; PMID 26780310]
35. TGFB1 (Transforming growth factor beta-1 proprotein) acts on CXCR4 [CellTalkDB, Fantom5, STRING, iTALK; PMID 32196115]
36. USP14 (Ubiquitin carboxyl-terminal hydrolase 14) activates CXCR4 [SIGNOR, Wang; PMID 26523394]
37. ZG16B (Pancreatic adenocarcinoma up-regulated factor) activates CXCR4 [CellTalkDB, Fantom5, Ramilowski2015, Wang, connectomeDB2020, iTALK, talklr; PMID 20802527]
38. Signalling regulators without a cited paper, each activates CXCR4: AGT, F2 [KEGG, Wang]; ARNT, CCL1, CCL13, CCL14, CCL15, CCL16, CCL17, CCL18, CCL19, CCL2, CCL20, CCL21, CCL22, CCL23, CCL24, CCL25, CCL26, CCL27, CCL28, CCL3, CCL3L1, CCL4, CCL4L1, CCL5, CCL7, CCL8, CD28, CX3CL1, CXCL1, CXCL10, CXCL11, CXCL13, CXCL16, CXCL2, CXCL3, CXCL5, CXCL6, CXCL8, CXCL9, FGF2, GNAI2, GNAI3, GNAO1, GNAZ, GRK1, GRK4, GRK7, IL4, NUDT6, PF4, PF4V1, PPBP, S1PR3, SELL, XCL1, XCL2 [Wang]; PELP1 [Cui2007, Wang]
39. Signalling regulators without a cited paper, each inhibits CXCR4: GNB1, GNG2, VHL [Wang]
40. HIF1A (Hypoxia-inducible factor 1-alpha) induces transcription of CXCR4 [ExTRI, GEREDB, NTNU.Curated, PAZAR, Pavlidis2021, TFe, TRRUST, DoRothEA confidence A; PMID 16840440, 17075581, 17083723, 19212630, 19830694, 20007689, 20102637, 20869949, 21887463]
41. NFKB1 complex induces transcription of CXCR4 [ExTRI, TRRUST; PMID 12690099, 16267013, 16840440, 18502034, 20023696, 20068066, 20157762, 21383699]
42. NFKB1+NFKB2 complex induces transcription of CXCR4 [ExTRI, TRRUST; PMID 12690099, 16267013, 16840440, 18502034, 20023696, 20068066, 20157762, 21383699]
43. NFKB1+REL complex induces transcription of CXCR4 [ExTRI, TRRUST; PMID 12690099, 16267013, 16840440, 18502034, 20023696, 20068066, 20157762, 21383699]
44. NFKB1+RELA complex induces transcription of CXCR4 [ExTRI, TRRUST; PMID 12690099, 16267013, 16840440, 18502034, 20023696, 20068066, 20157762, 21383699]
45. NFKB1+RELB complex induces transcription of CXCR4 [ExTRI, TRRUST; PMID 12690099, 16267013, 16840440, 18502034, 20023696, 20068066, 20157762, 21383699]
46. NFKB2 complex induces transcription of CXCR4 [ExTRI, TRRUST; PMID 12690099, 16267013, 16840440, 18502034, 20023696, 20068066, 20157762, 21383699]
47. NFKB2+REL complex induces transcription of CXCR4 [ExTRI, TRRUST; PMID 12690099, 16267013, 16840440, 18502034, 20023696, 20068066, 20157762, 21383699]
48. NFKB2+RELA complex induces transcription of CXCR4 [ExTRI, TRRUST; PMID 12690099, 16267013, 16840440, 18502034, 20023696, 20068066, 20157762, 21383699]
49. NFKB2+RELB complex induces transcription of CXCR4 [ExTRI, TRRUST; PMID 12690099, 16267013, 16840440, 18502034, 20023696, 20068066, 20157762, 21383699]
50. REL complex induces transcription of CXCR4 [ExTRI, TRRUST; PMID 12690099, 16267013, 16840440, 18502034, 20023696, 20068066, 20157762, 21383699]
51. RELA complex induces transcription of CXCR4 [ExTRI, TRRUST; PMID 12690099, 16267013, 16840440, 18502034, 20023696, 20068066, 20157762, 21383699]
52. RELA+RELB complex induces transcription of CXCR4 [ExTRI, TRRUST; PMID 12690099, 16267013, 16840440, 18502034, 20023696, 20068066, 20157762, 21383699]
53. RELB complex induces transcription of CXCR4 [ExTRI, TRRUST; PMID 12690099, 16267013, 16840440, 18502034, 20023696, 20068066, 20157762, 21383699]
54. REL+RELA complex induces transcription of CXCR4 [ExTRI, TRRUST; PMID 12690099, 16267013, 16840440, 18502034, 20023696, 20068066, 20157762, 21383699]
55. REL+RELB complex induces transcription of CXCR4 [ExTRI, TRRUST; PMID 12690099, 16267013, 16840440, 18502034, 20023696, 20068066, 20157762, 21383699]
56. YY1 (Transcriptional repressor protein YY1) represses transcription of CXCR4 [ExTRI, NTNU.Curated, TFactS, TRRUST, DoRothEA confidence A; PMID 10229837, 11145693, 12571248, 14563373, 15737629, 15805285, 20068066]
57. RELA (Transcription factor p65) induces transcription of CXCR4 [ExTRI, IntAct, TRRUST, DoRothEA confidence A; PMID 12690099, 16267013, 20068066, 20157762]
58. ERG (Transcriptional regulator ERG) induces transcription of CXCR4 [ExTRI, NTNU.Curated, PAZAR, SIGNOR, TRRUST, DoRothEA confidence D; PMID 19396168, 20563261, 23918819]
59. NFKB1 (Nuclear factor NF-kappa-B p105 subunit) induces transcription of CXCR4 [ExTRI, TRRUST, DoRothEA confidence D; PMID 12690099, 20068066, 20157762]
60. ETS1 (Protein C-ets-1) induces transcription of CXCR4 [ExTRI, NTNU.Curated, PAZAR, TRRUST, DoRothEA confidence A; PMID 16840440, 21741415]
61. FOXC2 (Forkhead box protein C2) induces transcription of CXCR4 [ExTRI, GEREDB, NTNU.Curated; PMID 18187037, 20043076]
62. FOXO1 (Forkhead box protein O1) induces transcription of CXCR4 [ExTRI, NTNU.Curated, TFactS, TRRUST, DoRothEA confidence D; PMID 16100571, 20068066]
63. MYC (Myc proto-oncogene protein) induces transcription of CXCR4 [ENCODE-distal, ExTRI, GEREDB, NTNU.Curated, RegNetwork, TRED, TRRUST, DoRothEA confidence A; PMID 10229837, 11145693]
64. NRF1 (Nuclear respiratory factor 1) induces transcription of CXCR4 [ExTRI, GEREDB, TRRUST, DoRothEA confidence D; PMID 10381170, 20068066]
65. ARNT (Aryl hydrocarbon receptor nuclear translocator) regulates transcription of CXCR4 [PAZAR; PMID 13679920]
66. BCL6 (B-cell lymphoma 6 protein) induces transcription of CXCR4 [ExTRI, NTNU.Curated, ReMap, DoRothEA confidence D; PMID 19631565]
67. CEBPB (CCAAT/enhancer-binding protein beta) induces transcription of CXCR4 [ENCODE-distal, ExTRI, NTNU.Curated; PMID 23966000]
68. CREB1 (Cyclic AMP-responsive element-binding protein 1) induces transcription of CXCR4 [RegNetwork, TRED, TRRUST, DoRothEA confidence A; PMID 11874984]
69. CREB3 (Cyclic AMP-responsive element-binding protein 3) induces transcription of CXCR4 [ExTRI, TRRUST, DoRothEA confidence D; PMID 20473547]
70. DNMT1 (DNA (cytosine-5)-methyltransferase 1) represses transcription of CXCR4 [ExTRI, TRRUST, DoRothEA confidence D; PMID 19932585]
71. EPAS1 (Endothelial PAS domain-containing protein 1) regulates transcription of CXCR4 [PAZAR; PMID 20061373]
72. ETV4 (ETS translocation variant 4) induces transcription of CXCR4 [ExTRI, NTNU.Curated; PMID 21831961]
73. ETV5 (ETS translocation variant 5) induces transcription of CXCR4 [ExTRI, NTNU.Curated; PMID 21816850]
74. FOSB+JUN complex induces transcription of CXCR4 [ExTRI, NTNU.Curated; PMID 17130833]
75. FOSB+JUNB complex induces transcription of CXCR4 [ExTRI, NTNU.Curated; PMID 17130833]
76. FOSB+JUND complex induces transcription of CXCR4 [ExTRI, NTNU.Curated; PMID 17130833]
77. FOSL1+JUN complex induces transcription of CXCR4 [ExTRI, NTNU.Curated; PMID 17130833]
78. FOSL1+JUNB complex induces transcription of CXCR4 [ExTRI, NTNU.Curated; PMID 17130833]
79. FOSL1+JUND complex induces transcription of CXCR4 [ExTRI, NTNU.Curated; PMID 17130833]
80. FOSL2+JUN complex induces transcription of CXCR4 [ExTRI, NTNU.Curated; PMID 17130833]
81. FOSL2+JUNB complex induces transcription of CXCR4 [ExTRI, NTNU.Curated; PMID 17130833]
82. FOSL2+JUND complex induces transcription of CXCR4 [ExTRI, NTNU.Curated; PMID 17130833]
83. FOS+JUN complex induces transcription of CXCR4 [ExTRI, NTNU.Curated; PMID 17130833]
84. FOS+JUNB complex induces transcription of CXCR4 [ExTRI, NTNU.Curated; PMID 17130833]
85. FOS+JUND complex induces transcription of CXCR4 [ExTRI, NTNU.Curated; PMID 17130833]
86. FOXA2 (Hepatocyte nuclear factor 3-beta) induces transcription of CXCR4 [ExTRI, NTNU.Curated; PMID 20043076]
87. FOXC1 (Forkhead box protein C1) induces transcription of CXCR4 [ExTRI, GEREDB, NTNU.Curated; PMID 18187037]
88. FOXH1 (Forkhead box protein H1) induces transcription of CXCR4 [ExTRI, NTNU.Curated; PMID 20043076]
89. FOXO3 (Forkhead box protein O3) induces transcription of CXCR4 [TFactS; PMID 16100571]
90. FOXP3 (Forkhead box protein P3) regulates transcription of CXCR4 [HTRIdb; PMID 20554955]
91. HDAC3 (Histone deacetylase 3) represses transcription of CXCR4 [TRRUST; PMID 20473547]
92. IRF1 (Interferon regulatory factor 1) regulates transcription of CXCR4 [PAZAR; PMID 21447649]
93. IRF2 (Interferon regulatory factor 2) represses transcription of CXCR4 [ExTRI, PAZAR, TRRUST, DoRothEA confidence D; PMID 21447649]
94. JUN complex induces transcription of CXCR4 [ExTRI, NTNU.Curated; PMID 17130833]
95. JUN (Transcription factor Jun) induces transcription of CXCR4 [ENCODE-distal, NTNU.Curated; PMID 17130833]
96. JUNB complex induces transcription of CXCR4 [ExTRI, NTNU.Curated; PMID 17130833]
97. JUNB+JUND complex induces transcription of CXCR4 [ExTRI, NTNU.Curated; PMID 17130833]
98. JUND complex induces transcription of CXCR4 [ExTRI, NTNU.Curated; PMID 17130833]
99. JUN+JUNB complex induces transcription of CXCR4 [ExTRI, NTNU.Curated; PMID 17130833]
100. JUN+JUND complex induces transcription of CXCR4 [ExTRI, NTNU.Curated; PMID 17130833]
101. KLF2 (Krueppel-like factor 2) represses transcription of CXCR4 [ExTRI, GEREDB, TRRUST, DoRothEA confidence D; PMID 19671192]
102. KLF5 (Krueppel-like factor 5) induces transcription of CXCR4 [TRRUST, DoRothEA confidence D; PMID 19460858]
103. LEF1 (Lymphoid enhancer-binding factor 1) induces transcription of CXCR4 [Pavlidis2021; PMID 23257686]
104. MAX (Protein max) induces transcription of CXCR4 [ENCODE-distal, ExTRI, NTNU.Curated; PMID 11145693]
105. MXD1 (Max dimerization protein 1) represses transcription of CXCR4 [ExTRI, NTNU.Curated; PMID 11145693]
106. MYB (Transcriptional activator Myb) induces transcription of CXCR4 [ExTRI, NTNU.Curated, ReMap, DoRothEA confidence D; PMID 21261996]
107. PAX3 (Paired box protein Pax-3) induces transcription of CXCR4 [ExTRI, TRRUST, DoRothEA confidence D; PMID 20068066]
108. POU3F1 (POU domain, class 3, transcription factor 1) induces transcription of CXCR4 [ExTRI, NTNU.Curated; PMID 14550764]
109. POU5F1 (POU domain, class 5, transcription factor 1) induces transcription of CXCR4 [ExTRI, NTNU.Curated; PMID 20043076]
110. SNAI2 (Zinc finger protein SNAI2) induces transcription of CXCR4 [HOCOMOCO, SIGNOR, TRRUST, DoRothEA confidence A; PMID 22074556]
111. SOX17 (Transcription factor SOX-17) induces transcription of CXCR4 [ExTRI, NTNU.Curated; PMID 20043076]
112. SP1 (Transcription factor Sp1) induces transcription of CXCR4 [ExTRI, NTNU.Curated; PMID 12791666]
113. TP53 (Cellular tumor antigen p53) represses transcription of CXCR4 [ExTRI, NTNU.Curated; PMID 17130833]
114. USF1 (Upstream stimulatory factor 1) induces transcription of CXCR4 [ExTRI, NTNU.Curated, RegNetwork, TRED, TRRUST, DoRothEA confidence A; PMID 10229837]
115. USF2 (Upstream stimulatory factor 2) induces transcription of CXCR4 [ENCODE-distal, RegNetwork, TRED, TRRUST, DoRothEA confidence A; PMID 10229837]
116. VHL (von Hippel-Lindau disease tumor suppressor) represses transcription of CXCR4 [TRRUST; PMID 13679920]
117. YBX1 (Y-box-binding protein 1) induces transcription of CXCR4 [SIGNOR, TRRUST, DoRothEA confidence D; PMID 17072343]
118. ZBTB16 (Zinc finger and BTB domain-containing protein 16) induces transcription of CXCR4 [ExTRI, TRRUST, DoRothEA confidence D; PMID 18568019]
119. hsa-miR-126 targets the mRNA of CXCR4 [miRTarBase; PMID 23744532, 24189753, 24532280]
120. hsa-miR-146;hsa-miR-146a targets the mRNA of CXCR4 [miRTarBase; PMID 18568019, 26082201, 37095967]
121. hsa-miR-9 targets the mRNA of CXCR4 [miRTarBase; PMID 24141785, 24170200, 32635336]
122. hsa-miR-139 targets the mRNA of CXCR4 [miRTarBase; PMID 21925125, 34070538]
123. hsa-miR-381 targets the mRNA of CXCR4 [miRTarBase; PMID 31815619, 32016478]
124. hsa-miR-622 targets the mRNA of CXCR4 [miRTarBase; PMID 26082201, 26404566]
125. hsa-miR-1-3p targets the mRNA of CXCR4 [miRTarBase; PMID 36597126]
126. hsa-miR-127-5p targets the mRNA of CXCR4 [miRTarBase; PMID 31719921]
127. hsa-miR-133b targets the mRNA of CXCR4 [miRTarBase; PMID 24330809]
128. hsa-miR-140-3p targets the mRNA of CXCR4 [miRTarBase; PMID 32101839]
129. hsa-miR-150 targets the mRNA of CXCR4 [miRTarBase; PMID 22039399]
130. hsa-miR-204-3p targets the mRNA of CXCR4 [miRTarBase; PMID 32521912]
131. hsa-miR-224-5p targets the mRNA of CXCR4 [miRTarBase; PMID 20023705]
132. hsa-miR-330-5p targets the mRNA of CXCR4 [miRTarBase; PMID 32665904]
133. hsa-miR-494-3p targets the mRNA of CXCR4 [miRTarBase, ncRDeathDB; PMID 24644030]
134. Phosphorylation at Ser324 by GRK6 [PhosphoSite, REACH, Sparser, dbPTM; PMID 28328745, 33249087, 19116316, 20048153]; PRKCD [PhosphoSite, REACH, SIGNOR; PMID 10521508, 28449947]; PRKD1 [REACH, SIGNOR; PMID 27127886]
135. Phosphorylation at Ser325 by GRK6 [PhosphoSite, dbPTM; PMID 19116316, 20048153]; PRKCD [PhosphoSite, SIGNOR; PMID 10521508]; PRKD1 [REACH, RLIMS-P, SIGNOR; PMID 27127886]
136. Phosphorylation at Ser328 by GRK6 [HPRD, PhosphoSite, phosphoELM]; PRKCD [HPRD, PhosphoSite, phosphoELM]
137. Phosphorylation at Ser329 by GRK6 [HPRD, PhosphoSite, phosphoELM]; PRKCD [HPRD, PhosphoSite, phosphoELM]
138. Phosphorylation at Ser330 by GRK6 [PhosphoSite, REACH, dbPTM; PMID 33249087, 20048153]
139. Phosphorylation at Ser338 by PRKCD [SIGNOR; PMID 10521508]
140. Phosphorylation at Ser339 by PIM1 [PhosphoSite, REACH, RLIMS-P, SIGNOR; PMID 19687226, 23360755, 23817178, 26075720, 29665227]; GRK6 [PhosphoSite, REACH, RLIMS-P, dbPTM; PMID 20048153, 32764981, 33249087]; PRKCD [SIGNOR; PMID 10521508]; PIM3 [REACH, SIGNOR; PMID 26075720]; GRK5 [REACH, RLIMS-P, SIGNOR, Sparser; PMID 24632620]
141. Phosphorylation at Ser343 by PIM1 [PhosphoSite, phosphoELM]
142. Binding partners, no direction known: ARRB2 [HPRD, Wang; PMID 10644702]; CD164 [HINT, InnateDB; PMID 17077324, 24094005]; CXCR4 [HINT, HPRD, InnateDB; PMID 18799424, 19380869, 23170857, 10506573, 12433920, 19758998]; DBN1 [HINT, IntAct; PMID 20215400, 23926103]; HSPA8 [HPRD, InnateDB; PMID 16365278]; ITGA4 [HINT, InnateDB; PMID 17077324, 18448868]; MYH9 [HPRD, SPIKE; PMID 12421915, 17145710]; PTPN11 [HPRD, Wang; PMID 11157475]; PTPN6 [HPRD, SPIKE, Wang; PMID 10506573, 16189514]; PTPRC [HPRD, Wang; PMID 12519755]; TLR2 [DIP, HINT; PMID 18765807, 20802527]; VAV1 [HPRD, Wang; PMID 15618472]

Intercellular roles and location: adhesion, cell adhesion, cell surface, extracellular, intracellular, plasma membrane, plasma membrane transmembrane, receptor, transmembrane
SIGNOR pathways: GPCR_HCC
NetPath pathways: Interleukin-4 (IL-4)
SignaLink pathways: Innate immune pathways; T-cell receptor